Possible Homo sapiens genes, matched automatically to the figure's text: PTEN, TSC2, TSC1, MTOR

Caption: Proposed mechanism of carnosol in human prostate cancer PC3 cell line.
Paper: Carnosol, a dietary diterpene, displays growth inhibitory effects in human prostate cancer PC3 cells leading to G2-phase cell cycle arrest and targets the 5'-AMP-activated protein kinase (AMPK) pathway. Jeremy J. Johnson, et al. Pharm Res. ;25(9):2125-2134. PMC2994272, Figure 8
Pathway figure: Carnosol in human prostate cancer PC3 cell line
